Rpl10a: innate immunity interactions
Curated in InnateDB. Organism: Mus musculus.

- Eed interacts with Rpl10a (physical association). coimmunoprecipitation, stem cell, embryo, PMID 24457600; affinity chromatography technology, PMID 24457600